Reaction: dTDP-4-oxo-3-methyl-2,6-dideoxy-L-glucose <-> dTDP-beta-L-mycarose (SABIO-RK)